Pathway figure: Pyrimidine Biosynthetic Enzyme CAD: Its Function, Regulation, and Diagnostic Potential
Paper: Pyrimidine Biosynthetic Enzyme CAD: Its Function, Regulation, and Diagnostic Potential. Guanya Li, et al. Int J Mol Sci. 2021 Oct;22(19):10253. PMC8508918, F4

Caption: The role of CAD in cancer. Upstream of CAD and modification of the pyrimidine nucleotide metabolic pathway result in a wide variety of cancers. In normal cells, the need for pyrimidine is largely covered by the salvage pathway. In cancer cells, adaptive transformation from the salvage pathway into the de novo pyrimidine synthesis pathway benefits their high nucleotide requirement for malignant proliferation. Arrows with a solid or dotted line represent dominant or non-dominant metabolic flow in the pyrimidine nucleotide synthesis pathway. CPSI, carbamylphosphatesynthetase I. ASS1, argininosuccinate synthase.
